Pathway figure: Schematic view of PKCA inhibitory activity on the Wnt/Beta-catenin signaling pathway in the normal colon epithelium and in colon cancer
Paper: Modulating PKCα Activity to Target Wnt/β-Catenin Signaling in Colon Cancer. Sébastien Dupasquier, et al. Cancers (Basel). 2019 May;11(5):693. PMC6563011, Figure 2
Candidate Homo sapiens genes, from OCR of the figure and alias matching: FAP, GSK3B, CTNNB1, APC, PC

Caption: Schematic view of PKCα inhibitory activity on the Wnt/β-catenin signaling pathway in the normal colon epithelium and in colon cancer. In normal tissue, when the pathway is inactive (Wnt-off state, absence of Wnt ligand), β-catenin is phosphorylated by the kinase GSK3-β of the destruction complex. This is the signal for β-catenin ubiquitination and subsequent degradation by the proteasome. When the pathway is active (Wnt-on state, presence of Wnt ligand), the β-catenin destruction complex is recruited and inactivated at the plasma membrane through a dishevelled-dependent process. In this situation, β-catenin is neither phosphorylated nor ubiquitinated, and thus is not degraded by the proteasome; consequently, it accumulates in the cell including in the nucleus, where it activates T-Cell transcription Factor (TCF) to induce the expression of Wnt target genes. In colon cancer, the β-catenin destruction complex is constitutively inactive due to APC mutations. In this situation, β-catenin constitutively accumulates and co-transcriptionally activates the expression of Wnt target genes. PKCα, which acts downstream of APC, can inhibit the activity of the pathway in both normal and tumor cells: PKCα-induced phosphorylation of β-catenin targets β-catenin for degradation, while PKCα-induced phosphorylation of the orphan receptor RORα inactivates β-catenin co-transcriptional activity. FAP, Familial Adenomatous Polyposis.
